Increased, Expression of LXR activated genes leads to Synthesis, De Novo Fatty Acid (FA)
Key event relationship 3104, AOP-Wiki
Upstream event: Increased, Expression of LXR activated genes
Downstream event: Synthesis, De Novo Fatty Acid (FA)

Taxa (evidence): Vertebrates (high)
Life stages: Adult (high), Juvenile (moderate)
Sex: Unspecific (high)

Part of:
- Liver X Receptor (LXR) activation leads to liver steatosis (AOP 518)

Description:
Increased expression of genes activated by Liver X receptor (LXR) gene expression has been shown to lead to increased fatty acid synthesis pathway activity. Activated loci include: Sterol regulatory element-binding protein (SRBEP), Fas cell surface death receptor (FAS), stearoyl-CoA desaturase 1 (SCD1), and Carbohydrate response element binding protein (CHREBP). Elevation of these molecular components increase the rate of fatty acid synthesis.

Evidence collection:
This KER was identified as part of an Environmental Protection Agency effort to represent putative AOPs from peer-reviewed literature which were heretofore unrepresented in the AOP-Wiki. Support for this KER is referenced in publications cited in the originating work of Landesmann et al. (2012) and Negi et al. (2021).

Biological plausibility:
The biological plausibility linking increased expression of LXR activated genes to fatty acid synthesis is moderate. Gene expression studies in mammalian systems have linked increased expression of LXR activated genes and protein levels of Sterol regulatory element-binding protein (SRBEP), Fas cell surface death receptor (FAS), stearoyl-CoA desaturase 1 (SCD1), and Carbohydrate response element binding protein (CHREBP) to increased fatty acid synthesis.

Empirical evidence:
Species | Duration | Dose | Activation LXR? | Upregulation LXR activated genes? | Summary | Citation
Human (Homo sapiens), lab mice (Mus musculus) | Up to 7 days | 1 μM, 5 μM, and 10 uM T0901317, T0314407 (LXR agonists) for HEK293 cells, 5, 50 mg/kg bdwt T0901317 for mice | Yes | Yes | Increased LXR gene expression vs control in HEK293 cells and C57BL/6 mice, with correlated increases in CYP7A1, SCD-1, and SREBP-1 gene expression in a dose-dependent manner. | Schultz et al. (2000)
Human (Homo sapiens), lab rat (Rattus norvegicus) | 96 hours | 0.3, 3, 30 nm Insulin plus 2 uM GW3965 (LXR agonist) | Yes | Yes | Increased LXR gene expression vs control in human and rat cells, with correlated increases in SREBP-1c, FASN, SCD1 in a dose-dependent manner. | Kotokorpi et al. (2007)

Taxonomic applicability:
Life Stage: All life stages with a liver. Older individuals are more likely to manifest this adverse outcome pathway (adults > juveniles) due to accumulation of triglycerides.
Sex: Applies to both males and females.
Taxonomic: Appears to be present broadly in vertebrates, with most representative studies in mammals (humans, lab mice, lab rats).

References:
Kotokorpi, P., Ellis, E., Parini, P., Nilsson, L.-M., Strom, S., Steffensen, K.R., Gustafsson, J.-A., and Mode, A. 2007. Physiological Differences between Human and Rat Primary Hepatocytes in Response to Liver X Receptor Activation by 3-[3-[N-(2-Chloro-3-trifluoromethylbenzyl)-(2,2-diphenylethyl)amino]propyloxy]phenylacetic Acid Hydrochloride (GW3965). Molecular Pharmacology 72(4): 947-955.
Landesmann, B., Goumenou, M., Munn, S., and Whelan, M. 2012. Description of Prototype Modes-of-Action Related to Repeated Dose Toxicity. European Commission Report EUR 25631, 49 pages. https://op.europa.eu/en/publication-detail/-/publication/d2b09726-8267-42de-8093-8c8981201d65/language-en
Negi, C.K., Bajard, L., Kohoutek, J., and Blaha, L. 2021. An adverse outcome pathway based in vitro characterization of novel flame retardants-induced hepatic steatosis. Environmental Pollution 289: 117855.
Schultz, J.R., Tu, H., Luk, A., Repa, J.J., Medina, J.C., Li, L., Schwendner, S., Wang, S., Thoolen, M., Mangelsdorf, D.J., Lustig, K.D., and Shan, B. 2000. Role of LXRs in control of lipogenesis. Genes and Development 14:2831–2838.